SLC26A4 (Homo sapiens): relations recorded in PhosphoSitePlus

SLC26A4 has its phosphorylation controlled by PRKACA [PMID 22109890].